Active zone stability: insights from fly neuromuscular junction
Active zone stability: insights from fly neuromuscular junction. Xiaolin Tian, et al. Neural Regen Res. 2015 May;10(5):677-678. PMC4468746, F1

A Syd-1/Liprin-α/Wrd phosphatase pathway and a GSK-3β kinase pathway converge to regulate active zone stability.The active zone (AZ) organizers Syd-1 and Liprin-α collaborate to localize a Wrd-containing protein phosphatase 2A (PP2A) phosphatase complex to the AZs, where it dephosphorylates specific substrates to promote AZ stability. A GSK-3β signaling pathway antagonizes the action of the Syd-1/Liprin-α/Wrd phosphatase pathway directly via phosphorylating the Wrd substrates, or indirectly via its downstream targets. GSK-3β: Glycogen synthase kinase-3beta.

Possible Homo sapiens genes, matched automatically to the figure's text: PPP2R1A, PPP2CB, PPP2CA
